OR3A2 (olfactory receptor, family 3, subfamily A, member 2)
Signalling relations curated in SPIKE. Organism: Homo sapiens.

Member of: Olfactory receptors-F3 (family)